# SMT1, cycloartenol-c-24-methyltransferase (Arabidopsis thaliana)

Lipid-related gene in the LIPID MAPS Proteome Database (LMP010057). Gene ID 831216. UniProt Q9LM02.

Synonyms: CEPHALOPOD; CPH; MSH12.18; MSH12_18; SAM:CYCLOARTENOL-C24-METHYLTRANSFERASE; SMT1; sterol methyltransferase 1
Alternate names: cycloartenol-c-24-methyltransferase
EC Number: 2.1.1.41
Catalytic Activity: S-adenosyl-L-methionine + 5-alpha-cholesta- 8,24-dien-3-beta-ol = S-adenosyl-L-homocysteine + 24-methylene-5- alpha-cholest-8-en-3-beta-ol.
Function: Catalyzes the methyl transfer from S-adenosyl-methionine to the C-24 of cycloartenol to form 24-methylene cycloartenol.
Pathway: Steroid biosynthesis; sterol biosynthesis.
Similarity: Belongs to the class I-like SAM-binding methyltransferase superfamily. Erg6/SMT family. {ECO:0000255 PROSITE-ProRule:PRU01022}.
Tissue Specificity: Highly expressed in vascular tissue, mature leaves and in regions undergoing cellular expansion.
KEGG pathways: Biosynthesis of secondary metabolites; Steroid biosynthesis
GO function: sterol 24-C-methyltransferase activity (IDA)
GO process: embryo development ending in seed dormancy (IMP); sterol biosynthetic process (IMP)
GO component: endoplasmic reticulum (IDA); plasmodesma (IDA); vacuole (IDA)
Domains: Methyltransferase type 11; S-adenosyl-L-methionine-dependent methyltransferase; Sterol methyltransferase C-terminal